Rdh18-ps (MGI:MGI:2687008)
GO-CAM causal activity model. Organism: Mus musculus.

Annotated activities:
- Rdh18-ps acts causally upstream of or within response to bacterium [expression pattern: PMID 23012479]